Relations of Homo sapiens DNAL4 in Comparative Toxicogenomics Database, through Pathway Commons
Pathway Commons computed the links between genes from records about chemicals. Many just mean that two genes share a chemical or a treatment in the cited papers.

DNAL4 has its expression controlled by INS [PMID 28628672].
DNAL4 is affected by 17beta-estradiol [PMID 22574217]; 3-isobutyl-1-methyl-7H-xanthine [PMID 28628672]; N(alpha)-methyl-L-tryptophan [PMID 31054353]; aristolochic acid A [PMID 33212167]; bisphenol A [PMID 28628672]; cisplatin [PMID 27594783]; dexamethasone [PMID 28628672]; doxorubicin [PMID 29803840]; ethyl methanesulfonate [PMID 23649840]; formaldehyde [PMID 23649840]; indometacin [PMID 28628672]; methyl methanesulfonate [PMID 23649840]; temozolomide [PMID 31758290].